Desoxycorticosterone
Papio ursinus, Comparative Toxicogenomics Database, MeSH D003900

Interactions in context:
- CYP11B1 protein affects the metabolism of Desoxycorticosterone (PMID 11196410)
